rnf2 (ZFIN:ZDB-GENE-030131-5243)
GO-CAM causal activity model. Organism: Danio rerio.

Annotated activities:
- rnf2 has chromatin binding [GO_REF:0000024]
- rnf2 acts causally upstream of or within anterior/posterior axis specification [GO_REF:0000024]
- rnf2 acts causally upstream of or within regulation of chondrocyte differentiation [PMID 24040141]
- rnf2 acts causally upstream of or within negative regulation of intrinsic apoptotic signaling pathway by p53 class mediator [PMID 23669349]
- rnf2 acts causally upstream of or within retina morphogenesis in camera-type eye [PMID 23669349]
- rnf2 acts causally upstream of or within embryonic cranial skeleton morphogenesis [PMID 24040141]
- rnf2 acts causally upstream of or within mitotic cell cycle [GO_REF:0000024]
- rnf2 acts causally upstream of or within pectoral fin development [PMID 22619390]
Other statements:
- rnf2 (located in nuclear body) [GO_REF:0000024]
- rnf2 (located in nucleus) [GO_REF:0000024]